Curated chemical-gene interactions, Comparative Toxicogenomics Database
Organism: Drosophila melanogaster

Effects on cell and tissue processes:
- the compound results in increased cellular response to DNA damage stimulus (PMID 27497765)
- the compound results in increased DNA recombination (PMID 27497765)

Compound: usnic acid (MeSH C073339)
